# 1-(4-Methoxyphenyl)-2-phenylethane
KEGG compound C14666
Also called: 1-Methoxy-4-(2-phenylethyl)benzene; 4-Methoxydibenzyl

Properties:
- Formula: C15H16O
- Exact mass: 212.1201
- Mol weight: 212.2869

Cross-references:
- CAS: 14310-21-5
- PubChem: 17395665
- ChEBI: 34070
- NIKKAJI: J105.144J
